Mechanistic landscape of AR modulation: direct and indirect therapeutic strategies targeting AR signalling
Emerging Therapeutic Approaches to Engage the Androgen Receptor for the Treatment of Castration-Resistant Prostate Cancer. Isla Henry, et al. Cancers (Basel). 2025 Dec;17(23). PMC12691513, F2

Mechanistic landscape of AR modulation: direct and indirect therapeutic strategies targeting AR signalling. The structure of the AR consists of three primary domains: the N-terminal domain (NTD), the DNA-binding domain (DBD), and the ligand-binding domain (LBD), accompanied by a small hinge region situated between the DBD and LBD (not depicted in the figure). In its inactive state, the AR resides in the cytoplasm, where it is bound to chaperone proteins, primarily heat shock proteins (HSPs) 70 and 40 [10]. Choline kinase alpha (CHKA) acts as a protein chaperone for the AR, thus stabilising it and preventing its degradation [62]. Upon ligand binding, such as dihydrotestosterone (DHT) (which is synthesised from testosterone) to the ligand-binding pocket of the LBD, the AR undergoes a conformational change. This change causes the dissociation of HSPs and facilitates the formation of an interdomain interaction between the NTD and the LBD, referred to as the N/C interdomain interaction. This interaction exposes the nuclear localisation signal, enabling the AR to translocate into the nucleus. Within the nucleus the AR dimerises and binds to androgen response elements (AREs) within canonical AR target genes (TGs), such as KLK3 and TMPRSS2 in order to regulate transcription. Subsequently, the N/C interdomain interaction is disrupted, allowing the AR to initiate transcription through interactions with coactivators [10, 11, 12]. Niclosamide exhibits anticancer potential through inhibition of the mTORC1, STAT3 and Wnt/β-catenin pathways. It may also act as a mitochondrial uncoupler and has been shown to suppress the FOXM1-mediated DNA damage response, indirectly increasing DNA damage and promoting apoptosis [57]. RIPTACs form a ternary complex with the AR and an effector protein (EP), thereby inhibiting the function of the EP, which is selective for cancer cells, ultimately leading to cell death [43, 44]. Asc-J9 interrupts the interaction between the AR and two of its coregulators, which results in an increase in inactive AR, which is then vulnerable to binding with the E3 ubiquitin ligase MDM2, leading to proteasomal degradation. Additionally, Asc-J9 inhibits the glutamate–cysteine ligase catalytic subunit (GCLC), reducing glutathione activity and increasing ROS levels. Elevated ROS upregulates activating transcription factor 3 (ATF3), which represses PTK2 transcription, inhibiting cell proliferation and invasion [47, 48, 63]. PROTACs facilitate the formation of a ternary complex upon simultaneous engagement of both the AR and the E3 ligase that brings the two proteins into close proximity, thereby activating the ubiquitin–proteasome degradation pathway. This results in polyubiquitination of the AR and subsequent degradation by the 26S proteasome. TAS3681 binds to the LBD of the AR, inhibiting androgens from binding and activating AR [35]. CC-94676 functions by degrading the AR but also antagonising the AR by competitively binding to the LBD [39]. EPI compounds bind to Tau-5, thereby preventing interactions between the AF-1 region and CREB-binding protein (CBP), which acts as a co-activator, consequently inhibiting AR-mediated transcriptional activity [20]. QWO7 inhibits AR by binding to the NTD, thereby inhibiting AR transactivation and prevents interactions between the AR and CBP, thereby impairing AR binding to AREs [26]. VPC compounds bind to the P-box of the DBD and prevent the AR from interacting with chromatin, thereby reducing AR transcriptional activity [29]. Pyrvinium pamoate functions as a non-competitive AR inhibitor by binding the DBD at the interface of the DBD dimer and the ARE minor groove. This prevents transcription by blocking RNA polymerase II binding at the transcription start sites [31]. ZEN-3694 binds to the acetyl-lysine recognition sites within bromodomains, such as BRD4, thereby competitively inhibiting their interaction with acetylated histones. This inhibition disrupts BET-mediated chromatin remodelling and consequently suppresses AR transcriptional activity [64]. Hairpin pyrrole–imidazole polyamides bind the minor groove of DNA, inducing conformational changes that affect protein–DNA interactions and modulates transcription. The illustrations shown in this figure are not to scale. The red arrows and inhibitors represent mode of action, whereas the black arrows and inhibitors represent the downstream effects

Candidate Homo sapiens genes, from OCR of the figure and alias matching: AR, ATF3, CHKA, GCLC, BRD4, KLK3, TMPRSS2
